DBP8 (SGD:S000001212)
GO-CAM causal activity model. Organism: Saccharomyces cerevisiae S288C.

Annotated activities:
- DBP8 has ATP hydrolysis activity [direct assay: PMID 16772403]
- DBP8 has RNA helicase activity [mutant phenotype: PMID 11222764]
- DBP8 acts in endonucleolytic cleavage to generate mature 5'-end of SSU-rRNA from (SSU-rRNA, 5.8S rRNA, LSU-rRNA) [mutant phenotype: PMID 11222764]
- DBP8 acts in endonucleolytic cleavage in ITS1 to separate SSU-rRNA from 5.8S rRNA and LSU-rRNA from tricistronic rRNA transcript (SSU-rRNA, 5.8S rRNA, LSU-rRNA) [mutant phenotype: PMID 11222764]
- DBP8 acts in endonucleolytic cleavage in 5'-ETS of tricistronic rRNA transcript (SSU-rRNA, 5.8S rRNA, LSU-rRNA) [mutant phenotype: PMID 11222764]
Other statements:
- DBP8 (located in nucleolus) [direct assay: PMID 11222764]
- DBP8 (part of 90S preribosome) [high throughput direct assay: PMID 12150911]